CAP1: pathway-derived functional interactions
Reactome functional interaction network. Organism: Homo sapiens.

- CAP1 is acted on by [activation] ADCY1.
- CAP1 is acted on by [expression control] SRF.
- CAP1 is functionally linked, without direction, to [same complex, shared input] ABL1, ABL2, ROBO1, SLIT2.